Pathway: pimeloyl-CoA biosynthesis
Organism: Bacillus velezensis (strain DSM 23117 / BGSC 10A6 / LMG 26770 / FZB42) (Bacillus amyloliquefaciens subsp. plantarum)

Class: Metabolic intermediate metabolism

Sub-pathway: pimeloyl-CoA from pimelate
Step 1 of 1: 6-carboxyhexanoate--CoA ligase, gene bioW (RBAM_018290), UniProt A7Z5B6, EC 6.2.1.14
  heptanedioate + ATP + CoA = 6-carboxyhexanoyl-CoA + AMP + diphosphate [RHEA:14781]
  Cofactors: Mg(2+)
  Function: Catalyzes the transformation of pimelate into pimeloyl-CoA with concomitant hydrolysis of ATP to AMP.
  Evidence for the pathway: by sequence model
